Left side:
- (2-aminoethyl)phosphonate [(2-aminoethyl)phosphonic acid zwitterion] (outside): CHEBI:57418; formula C2H8NO3P, charge 0; SMILES [NH3+]CCP(=O)([O-])O
- ATP [ATP(4−)]: CHEBI:30616; formula C10H12N5O13P3, charge -4; SMILES Nc1ncnc2c1ncn2[C@@H]1O[C@H](COP(=O)([O-])OP(=O)([O-])OP(=O)([O-])[O-])[C@@H](O)[C@H]1O
- H2O [water]: CHEBI:15377; formula H2O, charge 0; SMILES O
Right side:
- (2-aminoethyl)phosphonate [(2-aminoethyl)phosphonic acid zwitterion] (inside): CHEBI:57418; formula C2H8NO3P, charge 0; SMILES [NH3+]CCP(=O)([O-])O
- ADP [ADP(3−)]: CHEBI:456216; formula C10H12N5O10P2, charge -3; SMILES Nc1ncnc2c1ncn2[C@@H]1O[C@H](COP(=O)([O-])OP(=O)([O-])[O-])[C@@H](O)[C@H]1O
- phosphate [hydrogenphosphate]: CHEBI:43474; formula HO4P, charge -2; SMILES O=P([O-])([O-])O
- H(+) [hydron]: CHEBI:15378; formula H, charge 1; SMILES [H+]
Reaction SMILES (left to right): [NH3+]CCP(=O)([O-])O.NC1=NC=NC2=C1N=CN2[C@@H]1O[C@H](COP(=O)([O-])OP(=O)([O-])OP(=O)([O-])[O-])[C@@H](O)[C@H]1O.[H]O[H]>>[NH3+]CCP(=O)([O-])O.NC1=NC=NC2=C1N=CN2[C@@H]1O[C@H](COP(=O)([O-])OP(=O)([O-])[O-])[C@@H](O)[C@H]1O.O=P([O-])([O-])O.[H+]
Status: approved, transport across a membrane, chemically balanced.

These participants make up RHEA:32775: (2-aminoethyl)phosphonate(out) + ATP + H2O = (2-aminoethyl)phosphonate(in) + ADP + phosphate + H(+)
Gene Ontology function: GO:0033225 ATPase-coupled 2-aminoethylphosphonate transporter activity
